# Lacto-N-neo-difucohexaose II
KEGG glycan G01189
Also called: (Gal)2 (Glc)1 (GlcNAc)1 (LFuc)2

## Properties
* Mass: 999.9
* Composition: (Gal)2 (Glc)1 (GlcNAc)1 (LFuc)2

## Cross-references
* CCSD
* :
* 1220
* 1221
* 11409
* 11414
* 11417
* GlyTouCan:
* G11636EE
* JCGGDB:
* JCGG-STR008569

## References
* Donald AS and Feeney J. Separation of human milk oligosaccharides by recycling chromatography. First isolation of lacto-N-neo-difucohexaose II and 3'-Galactosyllactose from this source. Carbohydr Res 178:79-91 (1988) PMID:3274083
